Regulon: clpP1 regulon
Species: Pseudomonas aeruginosa PAO1
Database: Abasy Atlas
Regulator gene: PA1801, ATP-dependent Clp protease proteolytic subunit

Repressed targets (1):
- algU (PA0762), RNA polymerase sigma factor AlgU: strong evidence
